Left side:
- 4-O-demethylbarbatate: CHEBI:192547; formula C18H17O7, charge -1; SMILES Cc1cc(O)c(C)c(O)c1C(=O)Oc1cc(C)c(C(=O)[O-])c(O)c1C
- reduced [NADPH--hemoprotein reductase]: GENERIC:11964; reactive part FMNH2 (CHEBI:57618)
- O2 [dioxygen]: CHEBI:15379; formula O2, charge 0; SMILES O=O
Right side:
- proatranorin II: CHEBI:192549; formula C18H17O8, charge -1; SMILES Cc1cc(OC(=O)c2c(C)cc(O)c(CO)c2O)c(C)c(O)c1C(=O)[O-]
- oxidized [NADPH--hemoprotein reductase]: GENERIC:11965; reactive part FMN (CHEBI:58210)
- H2O [water]: CHEBI:15377; formula H2O, charge 0; SMILES O
- H(+) [hydron]: CHEBI:15378; formula H, charge 1; SMILES [H+]
Reaction SMILES (left to right): CC1=CC(OC(=O)C2=C(O)C(C)=C(O)C=C2C)=C(C)C(O)=C1C(=O)[O-].CC1=C(C)C=C2C(=C1)NC1=C(NC(=O)NC1=O)N2C[C@H](O)[C@H](O)[C@H](O)COP(=O)([O-])[O-].O=O>>CC1=CC(OC(=O)C2=C(O)C(CO)=C(O)C=C2C)=C(C)C(O)=C1C(=O)[O-].CC1=C(C)C=C2C(=C1)/N=C1/C(=O)[N-]C(=O)N=C1N2C[C@H](O)[C@H](O)[C@H](O)COP(=O)([O-])[O-].[H]O[H].[H+]
Status: approved, chemically balanced.

Enzymes curated in Swiss-Prot (1 proteins, 1 organisms):
- Stereocaulon alpinum (Alpine snow lichen) (Stereocaulon paschale var. alpinum): atr2, Cytochrome P450 monooxygenase atr2 (A0A8F4SN83; physiological direction left-to-right; experimental; PMID:34154413)

Literature: PMID:34154413

These participants make up RHEA:72919: 4-O-demethylbarbatate + reduced [NADPH--hemoprotein reductase] + O2 = proatranorin II + oxidized [NADPH--hemoprotein reductase] + H2O + H(+)
